Peripheral membrane protein;Matrix side
Organism: Homo sapiens
Source: UniProt location, features

Members (52):
- ACAD9, ATP5F1A, ATP5F1B, ATP5F1C, CIBAR1, COA8, COQ10A, COQ10B, COQ3, COQ4, COQ5, COQ6, COQ7, COX5A, COX5B, CPT2, CRAT, DUSP21, FECH, GNPAT, GUF1, MTG1, MTG2, MTHFD2L, NDUFA12, NDUFA2, NDUFA5, NDUFA6, NDUFA7, NDUFB10, NDUFB2, NDUFB9, NDUFS1, NDUFS2, NDUFS3, NDUFS4, NDUFS6, NDUFS7, NDUFS8, NDUFV1, NDUFV2, NDUFV3, NOA1, PAM16, PTPMT1, SDHA, SDHB, TAMM41, TIMM44, UQCRB
- UQCRC1, UQCRC2